Causal activity model. Organism: Saccharomyces cerevisiae S288C.

1. structural molecule activity, enabled by SWP1 [direct assay: PMID 29466327]
   occurs in: endoplasmic reticulum membrane [PMID 29466327]
   output: CPX-1638 [PMID 29466327]; CPX-1639 [PMID 29466327]
   part of: protein N-linked glycosylation [PMID 29466327]

Gene products: CPX-1638, CPX-1639, SWP1

Model: enabled by SWP1 Scer